MIR5189 (Homo sapiens): relations recorded in Comparative Toxicogenomics Database

MIR5189 is affected by Aflatoxin B2 alpha [PMID 30157460]; aflatoxin B1 [PMID 30157460]; benzo[e]pyrene [PMID 30157460]; decabromodiphenyl ether [PMID 34166751]; methapyrilene [PMID 30157460].